MNXR158494: Stearoyl Coenzyme A 9-Desaturase

Reaction: octadecanoyl-CoA + 5 H(+) + O2 + NADPH = Vaccenyl coenzyme A + NADP(+) + 2 H2O
Mass and charge balanced.
Compounds:
- octadecanoyl-CoA (MNXM1104352; chebi:57394), C39H66N7O17P3S, charge -4, SMILES CCCCCCCCCCCCCCCCCC(=O)SCCNC(=O)CCNC(=O)[C@H](O)C(C)(C)COP(=O)([O-])OP(=O)([O-])OC[C@H]1O[C@@H](N2C=NC3=C2N=CN=C3N)[C@H](O)[C@@H]1OP(=O)([O-])[O-]
- H(+) (MNXM1; mnx:PROTON), H, charge 1, SMILES [H+]
- O2 (MNXM735438; chebi:15379), O2, charge 0, SMILES O=O
- NADPH (MNXM738702; chebi:57783), C21H26N7O17P3, charge -4, SMILES NC(=O)C1=CN([C@@H]2O[C@H](COP(=O)([O-])OP(=O)([O-])OC[C@H]3O[C@@H](N4C=NC5=C4N=CN=C5N)[C@H](OP(=O)([O-])[O-])[C@@H]3O)[C@@H](O)[C@H]2O)C=CC1
- Vaccenyl coenzyme A (MNXM4868; biggM:vacccoa), C39H68N7O17P3S, charge 0, SMILES CCCCCC/C=C\CCCCCCCCCC(=O)SCCN=C(O)CCN=C(O)C(O)C(C)(C)COP(=O)(O)OP(=O)(O)OC[C@H]1O[C@@H](N2C=NC3=C(N)N=CN=C32)[C@H](O)[C@@H]1OP(=O)(O)O
- NADP(+) (MNXM5; chebi:58349), C21H25N7O17P3, charge -3, SMILES NC(=O)C1=CC=C[N+]([C@@H]2O[C@H](COP(=O)([O-])OP(=O)([O-])OC[C@H]3O[C@@H](N4C=NC5=C4N=CN=C5N)[C@H](OP(=O)([O-])[O-])[C@@H]3O)[C@@H](O)[C@H]2O)=C1
- H2O (WATER; mnx:WATER), H2O, charge 0, SMILES [H]O[H]

The same reaction in each source database:
- BiGG HMR_2293 (Stearoyl Coenzyme A 9-Desaturase): 2 H2O H2O + Nicotinamide adenine dinucleotide phosphate + Vaccenyl coenzyme A = H+ + Nicotinamide adenine dinucleotide phosphate - reduced + O2 O2 + Stearoyl-CoA (n-C18:0CoA)
